Organism: Homo sapiens
Source: OmniPath curated lncRNA targets

Targets, direction not stated (1):
- AR (androgen receptor): LncRNADisease; PMID 22264502

lncRNA: CBR3-AS1 (CBR3 antisense RNA 1)
